Operon: yghSR
Species: Escherichia coli K-12 MG1655
Database: RegulonDB 14.5
Location: 3132454-3133957, reverse strand
Promoter sequences: the transcription start is the capital letter

Genes in order:
1. yghS (b2985): putative ATP-binding protein YghS
2. yghR (b2984): putative ATP-binding protein YghR

Transcription units:
- yghS, yghR; repressed by LeuO. Weak evidence.
